Idh3g (MGI:MGI:1099463)
GO-CAM causal activity model. Organism: Mus musculus.

Other statements:
- Idh3g (located in mitochondrion (part of brain)) [high throughput direct assay: PMID 14651853]
- Idh3g (located in mitochondrion (part of heart)) [high throughput direct assay: PMID 14651853]
- Idh3g (located in mitochondrion (part of liver)) [high throughput direct assay: PMID 14651853]
- Idh3g (located in mitochondrion (part of metanephros)) [high throughput direct assay: PMID 14651853]
- Idh3g (located in mitochondrion) [high throughput direct assay: PMID 18614015]